Organism: Homo sapiens

Ligands in cell-cell communication lists:
DKK1 (Dickkopf-related protein 1): listed by Baccin 2019 (via LIANA), CellCall (via LIANA), CellPhoneDB v5, CellTalkDB, Cellinker (via LIANA), ConnectomeDB2025, EMBRACE (via LIANA), LIANA consensus, LRdb, NicheNet v1, NicheNet v2, OmniPath ligrecextra, Qiao 2014, Ramilowski 2015, connectomeDB2020, iTALK; Signaling by WNT; ligand-receptor; secreted ligand; literature supported; stimulation; PMID 12775774, 11516963, 11357136, 11448771, 11433302, 20093360, 21071413, 21944579, 22000856, 12527209, 29925589, 28052259, 21984209, 33961781, 27524201, 18988627, 19339249, 23331499
DKK2 (Dickkopf-related protein 2): listed by Baccin 2019 (via LIANA), CellCall (via LIANA), CellPhoneDB v5, CellTalkDB, Cellinker (via LIANA), ConnectomeDB2025, EMBRACE (via LIANA), LIANA consensus, LRdb, NicheNet v1, NicheNet v2, OmniPath ligrecextra, Ramilowski 2015, connectomeDB2020, iTALK; Signaling by WNT; ligand-receptor; secreted ligand; literature supported; PMID 30035713, 11357136, 11742004, 12527209, 33961781, 29925589, 21944579
SOST (Sclerostin): listed by Baccin 2019 (via LIANA), CellCall (via LIANA), CellTalkDB, Cellinker (via LIANA), ConnectomeDB2025, EMBRACE (via LIANA), ICELLNET v2, LIANA consensus, LRdb, NicheNet v1, NicheNet v2, OmniPath ligrecextra, Ramilowski 2015, connectomeDB2020, iTALK; Wnt pathway; secreted ligand; inferred from the human pair; literature supported; stimulation; PMID 15908424, 15778503, 33097721, 33961781, 21944579, 22696217
RSPO1 (R-spondin-1): listed by Baccin 2019 (via LIANA), CellTalkDB, Cellinker (via LIANA), ConnectomeDB2025, EMBRACE (via LIANA), LIANA consensus, LRdb, NicheNet v1, NicheNet v2, OmniPath ligrecextra, Ramilowski 2015, connectomeDB2020, iTALK; secreted ligand; literature supported; stimulation; PMID 18400942, 16543246, 17804805, 17976036
WNT1 (Proto-oncogene Wnt-1): listed by Baccin 2019 (via LIANA), CellCall (via LIANA), CellTalkDB, ConnectomeDB2025, EMBRACE (via LIANA), LRdb, NicheNet v1, NicheNet v2, OmniPath ligrecextra, Qiao 2014, Ramilowski 2015, connectomeDB2020, iTALK; secreted ligand; literature supported; predicted; stimulation; PMID 11029007, 11448771, 20713706, 33545636, 21071413, 29444668, 10557084, 21078818, 18988627, 23331499
IGFBP4 (Insulin-like growth factor-binding protein 4): listed by Baccin 2019 (via LIANA), CellTalkDB, Cellinker (via LIANA), ConnectomeDB2025, EMBRACE (via LIANA), LIANA consensus, LRdb, NicheNet v2, OmniPath ligrecextra, Ramilowski 2015, connectomeDB2020, iTALK; secreted ligand; inferred from the human pair; literature supported; growth factor; PMID 18528331
WNT3 (Proto-oncogene Wnt-3): listed by Baccin 2019 (via LIANA), CellCall (via LIANA), CellTalkDB, ConnectomeDB2025, EMBRACE (via LIANA), LRdb, NicheNet v1, NicheNet v2, OmniPath ligrecextra, Ramilowski 2015, connectomeDB2020, iTALK; secreted ligand; literature supported; stimulation; PMID 18528331, 20713706, 33545636, 15578921
WNT3A (Protein Wnt-3a): listed by Baccin 2019 (via LIANA), CellCall (via LIANA), CellTalkDB, ConnectomeDB2025, EMBRACE (via LIANA), LRdb, NicheNet v1, NicheNet v2, OmniPath ligrecextra, Ramilowski 2015, connectomeDB2020, iTALK; secreted ligand; literature supported; predicted; stimulation; PMID 14739301, 12897152, 20093360, 20713706, 30594556, 33545636, 25336320, 22726442, 21944579, 15578921, 16890161, 23400998, 33961781, 22491013, 21078818, 18772438, 19339249, 24265322, 19910923
RSPO3 (R-spondin-3): listed by CellTalkDB, Cellinker (via LIANA), ConnectomeDB2025, EMBRACE (via LIANA), LIANA consensus, LRdb, NicheNet v2, OmniPath ligrecextra, Ramilowski 2015, connectomeDB2020, iTALK; secreted ligand; inferred from the human pair; literature supported; PMID 26198319, 32196115, 16543246, 17976036
WNT2 (Protein Wnt-2): listed by CellCall (via LIANA), CellTalkDB, Cellinker (via LIANA), ConnectomeDB2025, LRdb, NicheNet v1, NicheNet v2, OmniPath ligrecextra, Ramilowski 2015, iTALK; putative; predicted; stimulation; PMID 32196115, 20713706, 15578921, 23209147
WNT7A (Protein Wnt-7a): listed by CellCall (via LIANA), CellTalkDB, ConnectomeDB2025, EMBRACE (via LIANA), LRdb, NicheNet v1, NicheNet v2, OmniPath ligrecextra, Ramilowski 2015, iTALK; putative; predicted; stimulation; PMID 12857724, 20713706, 30304675, 15578921
APOB (Apolipoprotein B-100): listed by CellTalkDB, ConnectomeDB2025, EMBRACE (via LIANA), LIANA consensus, LRdb, NicheNet v1, OmniPath ligrecextra, Ramilowski 2015, iTALK; putative; predicted; PMID 22461740, 22128165, 18948618
CCN2 (CCN family member 2): listed by Baccin 2019 (via LIANA), CellTalkDB, Cellinker (via LIANA), ConnectomeDB2025, EMBRACE (via LIANA), LIANA consensus, NicheNet v2, OmniPath ligrecextra, connectomeDB2020; secreted ligand; inferred from the human pair; stimulation; PMID 15105373, 18528331
WNT5A (Protein Wnt-5a): listed by Baccin 2019 (via LIANA), CellCall (via LIANA), CellTalkDB, Cellinker (via LIANA), ConnectomeDB2025, LIANA consensus, NicheNet v1, NicheNet v2; inferred from the human pair; predicted; PMID 23462101, 19056682
DKK4 (Dickkopf-related protein 4): listed by CellCall (via LIANA), CellTalkDB, Cellinker (via LIANA), ConnectomeDB2025, LIANA consensus, NicheNet v2, connectomeDB2020; secreted ligand; PMID 29925589
SOSTDC1 (Sclerostin domain-containing protein 1): listed by CellPhoneDB v5, CellTalkDB, ConnectomeDB2025, LIANA consensus, NicheNet v2, OmniPath ligrecextra, connectomeDB2020; Signaling by Sclerostin domain-containing protein; ligand-receptor; secreted ligand; inferred from the human pair; PMID 24532711, 19553665, 17765217, 20724449, 12900447, 21944579
CTGF: listed by LRdb, NicheNet v1, Ramilowski 2015, Raredon 2019, iTALK; literature supported; growth factor; Matrix (assorted); PMID 15105373
WNT10B (Protein Wnt-10b): listed by CellCall (via LIANA), Cellinker (via LIANA), ConnectomeDB2025, NicheNet v1, NicheNet v2; predicted; PMID 20713706, 30594556
WNT8A (Protein Wnt-8a): listed by CellCall (via LIANA), Cellinker (via LIANA), ConnectomeDB2025, NicheNet v1, NicheNet v2; predicted; PMID 12900447, 33545636
WNT9A (Protein Wnt-9a): listed by CellCall (via LIANA), Cellinker (via LIANA), ConnectomeDB2025, NicheNet v1, NicheNet v2; predicted; PMID 20713706, 33545636
WNT9B (Protein Wnt-9b): listed by CellCall (via LIANA), CellTalkDB, ConnectomeDB2025, NicheNet v1, NicheNet v2; inferred from the human pair; predicted; PMID 20093360
CKLF (Chemokine-like factor): listed by CellPhoneDB (via LIANA), CellTalkDB, LIANA consensus, NicheNet v2; PMID 32103204
PTH (Parathyroid hormone): listed by CellTalkDB, ConnectomeDB2025, LIANA consensus, NicheNet v2; inferred from the human pair; PMID 22589223
WNT6 (Protein Wnt-6): listed by CellCall (via LIANA), Cellinker (via LIANA), ConnectomeDB2025, NicheNet v2; PMID 20713706, 33545636
APP (Amyloid-beta precursor protein): listed by CellTalkDB, ConnectomeDB2025, LIANA consensus; PMID 30232325
WNT10A (Protein Wnt-10a): listed by ConnectomeDB2025, NicheNet v1, NicheNet v2; predicted; PMID 20713706
WNT2B (Protein Wnt-2b): listed by CellCall (via LIANA), Cellinker (via LIANA), NicheNet v2
WNT4 (Protein Wnt-4): listed by ConnectomeDB2025, NicheNet v1, NicheNet v2; inferred from the human pair; predicted; PMID 31216173
WNT8B (Protein Wnt-8b): listed by ConnectomeDB2025, NicheNet v1, NicheNet v2; predicted; PMID 12900447, 33545636
APOE (Apolipoprotein E): listed by CellTalkDB, LIANA consensus; PMID 22461740
BMP4 (Bone morphogenetic protein 4): listed by CellTalkDB, LIANA consensus; PMID 19553665
SERPINF1 (Pigment epithelium-derived factor): listed by CellCall (via LIANA), NicheNet v2
WNT11 (Protein Wnt-11): listed by NicheNet v1, NicheNet v2; predicted
WNT7B (Protein Wnt-7b): listed by ConnectomeDB2025, NicheNet v2; PMID 20713706, 33545636
1,00 DKK: listed by ICELLNET v2; Wnt pathway; PMID 11357136, 22000856
2,00 DKK: listed by ICELLNET v2; Wnt pathway; PMID 22589387, 11357136
4,00 DKK: listed by ICELLNET v2; Wnt pathway; PMID 29925589
CD99 (CD99 antigen): listed by NicheNet v1; predicted
CDH1 (Cadherin-1): listed by NicheNet v1; predicted
CDH2 (Cadherin-2): listed by NicheNet v1; predicted
DRAXIN (Draxin): listed by ConnectomeDB2025; inferred from the human pair; PMID 19857465
DSC2 (Desmocollin-2): listed by NicheNet v1; predicted
DSG2 (Desmoglein-2): listed by NicheNet v1; predicted
EFNB1 (Ephrin-B1): listed by NicheNet v1; predicted
EFNB2 (Ephrin-B2): listed by NicheNet v1; predicted
JAG2 (Protein jagged-2): listed by NicheNet v1; predicted
KREMEN1 (Kremen protein 1): listed by Cellinker (via LIANA)
KREMEN2 (Kremen protein 2): listed by Cellinker (via LIANA)
PCDH7 (Protocadherin-7): listed by NicheNet v1; predicted
RSPO4 (R-spondin-4): listed by NicheNet v2
SELENOP (Selenoprotein P): listed by ConnectomeDB2025; PMID 37166989
SMOC2 (SPARC-related modular calcium-binding protein 2): listed by ConnectomeDB2025; PMID 30594556
TDGF1: listed by NicheNet v2
TGM2 (Protein-glutamine gamma-glutamyltransferase 2): listed by ConnectomeDB2025; inferred from the human pair; PMID 18405667
WNT16 (Protein Wnt-16): listed by NicheNet v2
WNT5B (Protein Wnt-5b): listed by NicheNet v2
ZNRF3 (E3 ubiquitin-protein ligase ZNRF3): listed by NicheNet v2

Receptor: LRP6
Protein name: Low-density lipoprotein receptor-related protein 6